Type: protein
Organism: Homo sapiens

Targets:
1. [this protein] up-regulates the activity of NRXN1 by binding. PMID 18923512
2. [this protein] up-regulates the activity of NRXN1 by binding. PMID 18923512
3. [this protein] up-regulates the activity of NRXN2 by binding. PMID 18923512
4. [this protein] up-regulates the activity of NRXN2 by binding. PMID 18923512
5. [this protein] up-regulates the activity of NRXN3 by binding. PMID 18923512
6. [this protein] up-regulates the activity of NRXN3 by binding. PMID 18923512
7. [this protein] up-regulates the activity of DLG4 by relocalization. PMID 18923512

Regulator: NLGN4X
Identifier: Q8N0W4
Protein name: Neuroligin-4, X-linked